Dhh (MGI:MGI:94891)
GO-CAM causal activity model. Organism: Mus musculus.

Annotated activities:
- Dhh acts causally upstream of or within Leydig cell differentiation (occurs in testis; results in acquisition of features of Leydig cell) [PMID 17495005]
- Dhh acts causally upstream of or within male sex determination [PMID 17495005]
- Dhh acts causally upstream of or within Leydig cell differentiation [PMID 12050120]
- Dhh acts causally upstream of or within spermatid development (occurs in testis; occurs in spermatid) [PMID 17495005]
- Dhh acts causally upstream of or within Leydig cell differentiation (occurs in germ cell of testis; results in acquisition of features of Leydig cell) [PMID 17495005]
- Dhh acts causally upstream of or within regulation of steroid biosynthetic process [PMID 17495005]
- Dhh acts causally upstream of or within smoothened signaling pathway [PMID 25639508]
- Dhh acts causally upstream of or within osteoblast differentiation [PMID 25639508]
- Dhh has protein binding; input Hhip [PMID 10050855]